MNXR119014: reaction in the MetaNetX namespace

Reaction: 2-sulfinoacetaldehyde (MNXM147739) + H2O (WATER) = H(+) (MNXM1) + sulfite (MNXM726339) + acetaldehyde (MNXM75)
Mass and charge balanced.
EC numbers: 3.13.1

The same reaction in each source database:
- MetaCyc RXN-14908: 2-sulfinoacetaldehyde + H2O => sulfite + acetaldehyde + H+
- Rhea 58060: 2-sulfinoacetaldehyde + H2O = acetaldehyde + sulfite + H(+)
- ModelSEED rxn44232: H2O + 2-sulfinoacetaldehyde = Acetaldehyde + Sulfite
